Data on one enzyme class from the literature (BRENDA)
Reaction: 7,8-dihydroneopterin 2',3'-cyclic phosphate + H2O = 7,8-dihydroneopterin 2'-phosphate
Reaction and mechanism in Methanocaldococcus jannaschii: 7,8-dihydroneopterin 2',3'-cyclic phosphate + H2O = 7,8-dihydroneopterin 2'-phosphate ((2)) [Mashhadi 2009]; 7,8-dihydroneopterin 2',3'-cyclic phosphate + H2O = 7,8-dihydroneopterin 3'-phosphate ((1)) [Mashhadi 2009]
Natural substrates and products in Methanocaldococcus jannaschii: 7,8-dihydroneopterin 2',3'-cyclic phosphate + H2O -> 7,8-dihydroneopterin 3'-phosphate (the enzyme is involved in methanopterin biosynthesis) [Mashhadi 2009]
Substrates and products in Methanocaldococcus jannaschii: 2',3'-cAMP + H2O -> 3'-AMP [Mashhadi 2009]; 7,8-dihydroneopterin 2',3'-cyclic phosphate + H2O -> 7,8-dihydroneopterin 3'-phosphate (the enzyme hydrolyses 7,8-dihydroneopterin 2',3'-cyclic phosphate and converts it to a mixture of 7,8-dihydroneopterin 3'-phosphate and 7,8-dihydroneopterin 2'-phosphate. In vitro the ratio of 7,8-dihydroneopterin 3'-phosphate to 7,8-dihydroneopterin 2'-phosphate is 1:4) [Mashhadi 2009]; 7,8-dihydroneopterin 2',3'-cyclic phosphate + H2O -> 7,8-dihydroneopterin 2'-phosphate (the enzyme hydrolyses 7,8-dihydroneopterin 2',3'-cyclic phosphate and converts it to a mixture of 7,8-dihydroneopterin 3'-phosphate and 7,8-dihydroneopterin 2'-phosphate. In vitro the ratio of 7,8-dihydroneopterin 3'-phosphate to 7,8-dihydroneopterin 2'-phosphate is 1:4) [Mashhadi 2009]; bis(4-nitrophenyl) phosphate + H2O -> 4-nitrophenyl phosphate + 4-nitrophenol [Mashhadi 2009]; no substrates: ATP, 3',5'-cAMP, GTP, 3',5'-cGMP, and 4',5'-cFMN [Mashhadi 2009]; O-(4-nitrophenylphosphoryl)choline + H2O -> 4-nitrophenyl phosphate + choline [Mashhadi 2009]
Metals and ions in Methanocaldococcus jannaschii: Co2+ (0.75 mM Mn2+ shows a 6fold activation of hydrolysis of bis(4-nitrophenyl) phosphate) [Mashhadi 2009]; Fe2+ (the enzyme contains one atom of both zinc and iron per protomer. The enzyme requires Fe2+ for activity. After the addition of 1.4 mM Fe2+ the enzyme shows a specific activity of 29 nmol/min*mg for the hydrolysis of 7,8-dihydro-D-neopterin 2',3'-cyclic phosphate. 0.75 mM Fe2+ shows a 185fold activation of hydrolysis of bis(4-nitrophenyl) phosphate) [Mashhadi 2009]; Mn2+ (0.75 mM Mn2+ shows a 215fold activation of hydrolysis of bis(4-nitrophenyl) phosphate) [Mashhadi 2009]; no activation of hydrolysis of bis(4-nitrophenyl) phosphate by Mg2+, Zn2+ or Fe3+ [Mashhadi 2009]; Ni2+ (0.75 mM Mn2+ shows a 1.5fold activation of hydrolysis of bis(4-nitrophenyl) phosphate) [Mashhadi 2009]
Specific activity in Methanocaldococcus jannaschii: 0.003 µmol/min/mg (0.75 mM Ni2, pH 7.2, 70°C, hydrolysis of bis(4-nitrophenyl) phosphate) [Mashhadi 2009]; 0.012 µmol/min/mg (0.75 mM Co2+, pH 7.2, 70°C, hydrolysis of bis(4-nitrophenyl) phosphate) [Mashhadi 2009]; 0.029 µmol/min/mg (1.4 mM Fe2+, pH 7.2, 70°C, hydrolysis of 7,8-dihydroneopterin 2',3'-cyclic phosphate) [Mashhadi 2009]; 0.37 µmol/min/mg (0.75 mM Fe2+, pH 7.2, 70°C, hydrolysis of bis(4-nitrophenyl) phosphate) [Mashhadi 2009]; 0.43 µmol/min/mg (0.75 mM Mn2+, pH 7.2, 70°C, hydrolysis of bis(4-nitrophenyl) phosphate) [Mashhadi 2009]
Variants in Methanocaldococcus jannaschii: D167N (reduced activities when assayed with bis(4-nitrophenyl) phosphate, 2',3'-cAMP or 7,8-dihydroneopterin 2',3'-cyclic phosphate) [Mashhadi 2009]; H61N (reduced activities when assayed with bis(4-nitrophenyl) phosphate, 2',3'-cAMP or 7,8-dihydroneopterin 2',3'-cyclic phosphate) [Mashhadi 2009]; H96N (mutant shows about 1.9-fold higher specific activity with bis(4-nitrophenyl) phosphate than that of the wild type) [Mashhadi 2009]
Subunits in Methanocaldococcus jannaschii: homododecamer (12 * 28500, calculated from sequence) [Mashhadi 2009]; homododecamer (12 * 29000-30000, SDS-PAGE) [Mashhadi 2009]
Molecular weight in Methanocaldococcus jannaschii: 28500 Da (12 * 28500, calculated from sequence) [Mashhadi 2009]; 370000 Da (gel filtration) [Mashhadi 2009]
pH optimum in Methanocaldococcus jannaschii: 7.2 (assay at) [Mashhadi 2009]; 7.5 (CHES buffer) [Mashhadi 2009]
pH range in Methanocaldococcus jannaschii: 6.5-8.5 (pH 6.5: about 50% of maximal activity, pH 8.5: about 45% of maximal activity) [Mashhadi 2009]
Temperature optimum in Methanocaldococcus jannaschii: 70 °C (assay at) [Mashhadi 2009]
Thermal stability in Methanocaldococcus jannaschii: 70-100 °C (after heating for 45 min in absence of Mn2+ the activity of the enzyme drops about 30% from the 70°C heated sample to the 100°C heated sample. In the presence of Mn2+, in the case of 45 min heating the activity of the enzyme increases about 53%from the 70°C heated sample to the 100°C heated sample. In the case of 2.5 h heating the activity of the enzyme drops about 26% from the 70°C heated sample to the 100°C heated sample. Adding Mn2+ to the enzyme increases the temperature stability of the protein) [Mashhadi 2009]
Oxidation stability in Methanocaldococcus jannaschii: oxygen inactivation with a half-life of about 5 min [Mashhadi 2009]
Cloning in Methanocaldococcus jannaschii: expression in Escherichia coli [Mashhadi 2009]

Enzyme: EC 3.1.4.56: 7,8-dihydroneopterin 2',3'-cyclic phosphate phosphodiesterase.
Class: Hydrolases > Acting on ester bonds > Phosphoric-diester hydrolases
Synonyms: MJ0837 gene product, MptB
BRENDA pathways: 6-hydroxymethyl-dihydropterin diphosphate biosynthesis
MetaCyc pathways: 6-hydroxymethyl-dihydropterin diphosphate biosynthesis II (Methanocaldococcus); 6-hydroxymethyl-dihydropterin diphosphate biosynthesis V (Pyrococcus)
KEGG pathways: Purine metabolism
Protein in Methanocaldococcus jannaschii: mptB (Q58247) [Mashhadi 2009]
Names used in Methanocaldococcus jannaschii: MJ0837 gene product [Mashhadi 2009]; MptB [Mashhadi 2009]

References:
[Mashhadi 2009] Mashhadi, Z.; Xu, H.; White, R.H. An Fe2+-dependent cyclic phosphodiesterase catalyzes the hydrolysis of 7,8-dihydro-D-neopterin 2',3'-cyclic phosphate in methanopterin biosynthesis (2009), Biochemistry, 48, 9384-9392.